Drug: Nonacog alfa (USAN/INN)
KEGG drug D05201
Also called: Nonacog alfa (genetical recombination) (JAN); Benefix (TN)

Efficacy
  Bleeding suppressant, Replenisher (coagulation factor)

Targets
  F9* [HSA_VAR:2158v1]

Pathways of the targets
  Complement and coagulation cascades (hsa04610)

Networks
  Coagulation cascade (nt06514)

Interactions
  Drug interaction

Class
  Blood modifier agent
  DG02016  Hemostatics
  DG02014  Blood coagulation accelerant
  DG02013  Blood coagulation factor

Classification
  Anatomical Therapeutic Chemical (ATC) classification > B BLOOD AND BLOOD FORMING ORGANS > B02 ANTIHEMORRHAGICS > B02B VITAMIN K AND OTHER HEMOSTATICS > B02BD Blood coagulation factors > B02BD04 Coagulation factor IX
  Therapeutic category of drugs in Japan > 6  Agents against pathologic organisms and parasites > 63  Biological preparations > 634  Human blood preparations > 6343  Plasma preparations
  Drug groups > Blood modifier agent > DG02016  Hemostatics > DG02014  Blood coagulation accelerant > DG02013  Blood coagulation factor > DG00171  Blood coagulation factor IX
  Target-based classification of drugs > Peptidases and inhibitors > Serine peptidases > Chymotrypsin family > F9* [HSA_VAR:2158v1]
  New drug approvals in Europe [br08329.html] > European public assessment reports (EPAR) authorised medicine
  New drug approvals in Japan [br08318.html] > Drugs with new active ingredients

Comment
  recombinant factor IX (F9)
  Therapeutic category: 6343
  ATC code: B02BD04
  Chemical structure group: DG00171
  Product (DG00171): D08797<JP/US> D08794<JP> D05201<JP> D10757<JP> D10770<JP>

Cross-references
  CAS: 181054-95-5 113478-33-4
  PubChem: 47206920
